Leigh Syndrome: A Tale of Two Genomes
Leigh Syndrome: A Tale of Two Genomes. Ajibola B. Bakare, et al. Front Physiol. 2021;12:693734. PMC8385445, F1

The mitochondrial electron transport chain. The subunits of the respiratory chain are encoded by nDNA and mtDNA. Mitochondria produce ATP via the OXPHOS pathway; a process that takes place at the inner mitochondrial membrane involves the channeling of electrons through four-electron transport chain (ETC) complexes (Complex I–IV). The electron transport results in subsequent translocation of protons from the matrix into the intermembrane space, this proton gradient in combination with the inward-negative mitochondrial membrane potential drives the molecular motor, ATP synthase (complex V), to produce ATP. An impairment in the ETC or its assembly complexes results in metabolic malfunction in cells and tissues. The ETC is a vast complex comprising ∼90 different subunits which make up the five enzyme complexes of OXPHOS. Of these subunits, mtDNA encodes 13 subunits while the nuclear DNA (nDNA) encodes ∼77 subunits. Together, the nDNA and mtDNA coordinate the synthesis of subunits that come together to form the individual complexes that compose the ETC, subsequently allowing the mitochondria to function as the core energy producer for cellular needs. Specific genes encoded by nDNA and mtDNA in the context of LS are listed.

Possible Homo sapiens genes, matched automatically to the figure's text: NDUFA9, NDUFA1, NDUFA2, NDUFA10, NDUFS1, NDUFA12, NDUFS3, NDUFB8, NDUFS2, NDUFS4, NDUFS7, NDUFS8, NDUFV2, NDUFV1, NDUFAF4, NDUFAF2, NDUFAF5, NDUFAF6, NUBPL, FOXRED1, SDHA, SDHAF1, TTC19, BCS1L, UQCRQ, MT-CO3, COXFA4, SURF1, SCO2, COX15, COX10, TACO1, PET100, LRPPRC
